Reaction: valproic acid (MNXM3115) = 2-n-Propyl-2-pentenoic acid (MNXM6738)
Not balanced or not checked.
Compounds:
- valproic acid (MNXM3115; chebi:39867), C8H16O2, charge 0, SMILES CCCC(CCC)C(=O)O
- 2-n-Propyl-2-pentenoic acid (MNXM6738; chebi:80639), C8H14O2, charge 0, SMILES CC/C=C(\CCC)C(=O)O

The same reaction in each source database:
- KEGG: Valproic acid <=> 2-n-Propyl-2-pentenoic acid
- ModelSEED: Valproic acid = 2 H+ + 2-Ene-VPA

Names: R08336

Source identifiers: KEGG R08336, ModelSEED rxn11863
MetaNetX MNXR111887
